Complex: c-MYC-ATPase-helicase complex
Species: Homo sapiens
Database: CORUM
Functions: DNA binding; nucleus; regulation of DNA-templated transcription; protein acetylation; chromosome organization
Cell line: HeLa cells
Purification: anti bait coimmunoprecipitation
Reference: PMID 11839798

Subunits (5):
- RUVBL2 (RuvB like AAA ATPase 2): RuvB-like 2
- TRRAP (transformation/transcription domain associated protein): Transformation/transcription domain-associated protein
- MYC (MYC proto-oncogene, bHLH transcription factor): Myc proto-oncogene protein
- RUVBL1 (RuvB like AAA ATPase 1): RuvB-like 1
- ACTL6A (actin like 6A): Actin-like protein 6A
